# Nafcillin Drug Metabolism Action Pathway (SMP0143055, PW144723)

Organism: Homo sapiens
Category: Metabolite Pathway / Drug Action

## Compounds and other labels in the diagram
Nafcillin